daf-9, Protein DAF-9 (Caenorhabditis elegans)
=============================================

Lipid-related gene in the LIPID MAPS Proteome Database (LMP007889). Gene ID 180889. UniProt H2KYS3.

Synonyms: CELE_T13C5.1
Alternate names: Protein DAF-9
EC Number: 1.14.13.15
Catalytic Activity: 5-beta-cholestane-3-alpha,7-alpha,12-alpha- triol + 3 NADPH + 3 O(2) = (25R)-3-alpha,7-alpha,12-alpha- trihydroxy-5-beta-cholestan-26-oate + 3 NADP(+) + 4 H(2)O. {ECO:0000269 PubMed:16529801}.
Catalytic Activity: 5-beta-cholestane-3-alpha,7-alpha,12-alpha- triol + NADPH + O(2) = (25R)-5-beta-cholestane-3-alpha,7-alpha,12- alpha,26-tetraol + NADP(+) + H(2)O. {ECO:0000269 PubMed:16529801}.
Function: Sterol hydroxylase that catalyzes the successive oxidization of the side chains of the 3-keto steroids 4-cholesten- 3-one and lathosterone to form their carboxylic acid derivatives delta(4)-dafachronic acid and delta(7)-dafachronic acid respectively. Dafachronic acids bind directly to the nuclear hormone receptor (NHR) daf-12, suppressing dauer formation and inducing reproductive growth. {ECO:0000269 PubMed:11782415, ECO:0000269 PubMed:16529801, ECO:0000269 PubMed:22505847}.
Pathway: Steroid hormone biosynthesis; dafachronic acid biosynthesis. {ECO:0000269 PubMed:16529801}.
Similarity: Belongs to the cytochrome P450 family. {ECO:0000305}.
Subcellular Location: Membrane {ECO:0000305}; Multi-pass membrane protein {ECO:0000305}.
GO function: cholestanetriol 26-monooxygenase activity (IEA); heme binding (IEA); iron ion binding (IEA)
GO process: cell-cell signaling (IMP); cholesterol metabolic process (IEA); dauer larval development (IMP); regulation of cell migration (IMP)
GO component: cytoplasm (IDA); integral component of membrane (IEA); neuronal cell body (IDA); perinuclear region of cytoplasm (IDA)
Domains: Cytochrome P450; Cytochrome P450, E-class, group I; Cytochrome P450, conserved site